Type: metabolite, approved drug

Targets:
- Thyroid hormone receptor-α [THRA] (agonist, selective; human; PMID 2158622)
- Thyroid hormone receptor-β [THRB] (agonist, selective; pIC50 8.5; human; PMID 2158622)

Ligand: T4